aspterric acid biosynthetic gene cluster (FunBGCs FBGC00438)

Organism: Aspergillus terreus NIH2624
Core enzymes: TC (Tri5)

Genes, in cluster order
- astD (ATEG_04415; EAU34862.1; 598 aa, +): dihydroxyacid dehydratase AstD
- astA (ATEG_04416; EAU34863.1; 409 aa, -): terpene synthase AstA
- astB (ATEG_04417; EAU34864.1; 512 aa, +): cytochrome P450 monooxygenase AstB
- astC (ATEG_04418; EAU34865.1; 538 aa, +): cytochrome P450 monooxygenase AstC

References: PMID 29995859, doi:10.1038/s41586-018-0319-4